MRPS28: pathway-derived functional interactions
Reactome functional interaction network. Organism: Homo sapiens.

- MRPS28 acts on [catalysis, same complex, shared input] GADD45GIP1, MRPL1, MRPL10, MRPL11, MRPL12, MRPL13, MRPL14, MRPL15, MRPL16, MRPL17, MRPL18, MRPL19, MRPL2, MRPL20, MRPL21, MRPL22, MRPL23, MRPL24, MRPL27, MRPL28, MRPL3, MRPL30, MRPL32, MRPL33, MRPL34, MRPL35, MRPL36, MRPL37, MRPL38, MRPL39, MRPL4, MRPL40, MRPL41, MRPL42, MRPL43, MRPL44, MRPL45, MRPL46, MRPL47, MRPL48, MRPL49, MRPL50, MRPL51, MRPL52, MRPL53, MRPL54, MRPL55, MRPL57, MRPL58, MRPL9, OXA1L.
- MRPS28 is functionally linked, without direction, to [same complex, shared input] GFM1, GFM2, MRRF, MTIF2, MTIF3, MTRF1L, TUFM.
- MRPS28 is functionally linked, without direction, to [same complex] AURKAIP1, CHCHD1, DAP3, ERAL1, KGD4, MRPS10, MRPS11, MRPS12, MRPS14, MRPS15, MRPS16, MRPS17, MRPS18A, MRPS18B, MRPS18C, MRPS2, MRPS21, MRPS22, MRPS23, MRPS24, MRPS25, MRPS26, MRPS27, MRPS30, MRPS31, MRPS33, MRPS34, MRPS35, MRPS5, MRPS6, MRPS7, MRPS9, PTCD3.